A 967079
Mus musculus, Comparative Toxicogenomics Database, MeSH C560402

A 967079 results in decreased activity of protein:
- Trpa1 (PMID 34271065)

Interactions in context:
- A 967079 inhibits the reaction [Ozone results in increased expression of CXCL1 mRNA] (PMID 35928613)
- A 967079 inhibits the reaction [Ozone results in increased expression of DNM1L protein] (PMID 35928613)
- A 967079 inhibits the reaction [Ozone results in increased expression of IL18 mRNA] (PMID 35928613)
- A 967079 inhibits the reaction [2-chloroethyl ethyl sulfide results in increased expression of IL1B protein] (PMID 29535050)
- A 967079 inhibits the reaction [Ozone results in increased expression of MFF protein] (PMID 35928613)
- A 967079 inhibits the reaction [Ozone results in decreased expression of MFN2 protein] (PMID 35928613)
- A 967079 inhibits the reaction [2-chloroethyl ethyl sulfide results in increased expression of MMP9 protein] (PMID 29535050)
- A 967079 inhibits the reaction [Ozone results in decreased expression of OPA1 protein] (PMID 35928613)
- A 967079 inhibits the reaction [Ozone results in decreased expression of PINK1 protein] (PMID 35928613)
- A 967079 inhibits the reaction [Ozone results in increased expression of PRKN protein] (PMID 35928613)
- A 967079 inhibits the reaction [Ozone results in increased expression of SQSTM1 protein] (PMID 35928613)
- A 967079 inhibits the reaction [Ozone results in increased expression of TRPA1 protein] (PMID 35928613)
- A 967079 inhibits the reaction [Ozone results in increased expression of TRPV1 protein] (PMID 35928613)

Effects on cell and tissue processes:
- A 967079 inhibits the reaction [sodium persulfate results in increased positive regulation of cytosolic calcium ion concentration], in Ganglia, Spinal, Neurons, Cells, Cultured, Intracellular Space (PMID 30738091)
- A 967079 inhibits the reaction [Ozone results in increased positive regulation of response to oxidative stress], in Lung (PMID 35928613)
- A 967079 inhibits the reaction [Acrolein results in increased relaxation of vascular associated smooth muscle], in Mesenteric Artery, Superior (PMID 34271065)
- TRPA1 gene mutant form inhibits the reaction [A 967079 inhibits the reaction [Acrolein results in increased relaxation of vascular associated smooth muscle]], in Mesenteric Artery, Superior (PMID 34271065)
- A 967079 inhibits the reaction [2-butenal inhibits the reaction [Phenylephrine results in increased vasoconstriction]], in Mesenteric Artery, Superior (PMID 32320793)
- A 967079 inhibits the reaction [allyl isothiocyanate inhibits the reaction [Phenylephrine results in increased vasoconstriction]], in Mesenteric Artery, Superior (PMID 32320793)
- TRPA1 protein affects the reaction [A 967079 inhibits the reaction [2-butenal inhibits the reaction [Phenylephrine results in increased vasoconstriction]]], in Mesenteric Artery, Superior (PMID 32320793)
